# References for The DNA Nanopore (DnaNP) Family (TC 1.D.46)

Buchsbaum, S.F., G. Nguyen, S. Howorka, and Z.S. Siwy. (2014). DNA-modified polymer pores allow pH- and voltage-gated control of channel flux. J. Am. Chem. Soc. 136: 9902-9905.
Chen, L., S. Liang, Y. Chen, M. Wu, and Y. Zhang. (2019). Destructing Plasma Membrane with activatable vesicular DNA nanopores. ACS Appl Mater Interfaces. [Epub: Ahead of Print]
Diederichs, T., G. Pugh, A. Dorey, Y. Xing, J.R. Burns, Q. Hung Nguyen, M. Tornow, R. Tampé, and S. Howorka. (2019). Synthetic protein-conductive membrane nanopores built with DNA. Nat Commun 10: 5018.
Fragasso, A., N. De Franceschi, P. Stömmer, E.O. van der Sluis, H. Dietz, and C. Dekker. (2021). Reconstitution of Ultrawide DNA Origami Pores in Liposomes for Transmembrane Transport of Macromolecules. ACS Nano. [Epub: Ahead of Print]
Gopfrich K., Zettl T., Meijering AE., Hernandez-Ainsa S., Kocabey S., Liedl T. and Keyser UF. (2015). DNA-Tile Structures Induce Ionic Currents through Lipid Membranes. Nano Lett. 15(5):3134-8.
Göpfrich, K., C.Y. Li, I. Mames, S.P. Bhamidimarri, M. Ricci, J. Yoo, A. Mames, A. Ohmann, M. Winterhalter, E. Stulz, A. Aksimentiev, and U.F. Keyser. (2016). Ion Channels Made from a Single Membrane-Spanning DNA Duplex. Nano Lett. [Epub: Ahead of Print]
Göpfrich, K., C.Y. Li, M. Ricci, S.P. Bhamidimarri, J. Yoo, B. Gyenes, A. Ohmann, M. Winterhalter, A. Aksimentiev, and U.F. Keyser. (2016). Large-Conductance Transmembrane Porin Made from DNA Origami. ACS Nano 10: 8207-8214.
Harrell, C.C., P. Kohli, Z. Siwy, and C.R. Martin. (2004). DNA-nanotube artificial ion channels. J. Am. Chem. Soc. 126: 15646-15647.
Joshi, H. and P.K. Maiti. (2017). Structure and electrical properties of DNA nanotubes embedded in lipid bilayer membranes. Nucleic Acids Res. [Epub: Ahead of Print]
Krishnan, S., D. Ziegler, V. Arnaut, T.G. Martin, K. Kapsner, K. Henneberg, A.R. Bausch, H. Dietz, and F.C. Simmel. (2016). Molecular transport through large-diameter DNA nanopores. Nat Commun 7: 12787.
Langecker, M., V. Arnaut, J. List, and F.C. Simmel. (2014). DNA nanostructures interacting with lipid bilayer membranes. Acc Chem Res 47: 1807-1815.
Langecker, M., V. Arnaut, T.G. Martin, J. List, S. Renner, M. Mayer, H. Dietz, and F.C. Simmel. (2012). Synthetic lipid membrane channels formed by designed DNA nanostructures. Science 338: 932-936.
Lanphere, C., J. Ciccone, A. Dorey, N. Hagleitner-Ertuğrul, D. Knyazev, S. Haider, and S. Howorka. (2022). Triggered Assembly of a DNA-Based Membrane Channel. J. Am. Chem. Soc. 144: 4333-4344.
Li, Y., C. Maffeo, H. Joshi, A. Aksimentiev, B. Ménard, and R. Schulman. (2022). Leakless end-to-end transport of small molecules through micron-length DNA nanochannels. Sci Adv 8: eabq4834.
Li, Y., X. Chen, C. Lv, and Y. Cheng. (2023). Ethane groups modified DNA nanopores to prolong the dwell time on live cell membranes for transmembrane transport. Front Chem 11: 1148699.
Liu, F., T. Arai, D. Guo, Z. Jiang, L. Zhao, and X. Liu. (2025). Engineering DNA nanopores: from structural evolution to sensing and transport. Mater Today Bio 34: 102137.
Liu, L. and H.C. Wu. (2016). DNA-Based Nanopore Sensing. Angew Chem Int Ed Engl. [Epub: Ahead of Print]
Liu, X., Y. Zhao, P. Liu, L. Wang, J. Lin, and C. Fan. (2018). Biomimetic DNA Nanotubes: Nanoscale Channel Design and Applications. Angew Chem Int Ed Engl. [Epub: Ahead of Print]
Lv, C., X. Gu, H. Li, Y. Zhao, D. Yang, W. Yu, D. Han, J. Li, and W. Tan. (2020). Molecular Transport through a Biomimetic DNA Channel on Live Cell Membranes. ACS Nano. [Epub: Ahead of Print]
Ma, C., F. Zheng, W. Xu, W. Liu, C. Xu, Y. Chen, and J. Sha. (2023). Surface Roughness Effects on Confined Nanoscale Transport of Ions and Biomolecules. Small Methods e2301485. [Epub: Ahead of Print]
Morzy, D., H. Joshi, S.E. Sandler, A. Aksimentiev, and U.F. Keyser. (2021). Membrane Activity of a DNA-Based Ion Channel Depends on the Stability of Its Double-Stranded Structure. Nano Lett 21: 9789-9796.
Seifert A., Gopfrich K., Burns JR., Fertig N., Keyser UF. and Howorka S. (2015). Bilayer-spanning DNA nanopores with voltage-switching between open and closed state. ACS Nano. 9(2):1117-26.
Shoemaker, B.A., O. Khalifa, and A. Haji-Akbari. (2024). Correlations in Charged Multipore Systems: Implications for Enhancing Selectivity and Permeability in Nanoporous Membranes. ACS Nano 18: 1420-1431.
Thomsen, R.P., M.G. Malle, A.H. Okholm, S. Krishnan, S.S. Bohr, R.S. Sørensen, O. Ries, S. Vogel, F.C. Simmel, N.S. Hatzakis, and J. Kjems. (2019). A large size-selective DNA nanopore with sensing applications. Nat Commun 10: 5655.
Wu, N., F. Chen, Y. Zhao, X. Yu, J. Wei, and Y. Zhao. (2018). Functional and Biomimetic DNA Nanostructures on Lipid Membranes. Langmuir. [Epub: Ahead of Print]
Xing, Y., A. Dorey, and S. Howorka. (2023). Multi-Stimuli Responsive and Mechano-Actuated Biomimetic Membrane Nanopores Self-Assembled from DNA. Adv Mater e2300589. [Epub: Ahead of Print]
Yoo J. and Aksimentiev A. (2015). Molecular Dynamics of Membrane-Spanning DNA Channels: Conductance Mechanism, Electro-Osmotic Transport, and Mechanical Gating. J Phys Chem Lett. 6(23):4680-7.